Relations of Homo sapiens NAP1L5 in Comparative Toxicogenomics Database, through Pathway Commons
Gene-to-gene relations here were derived automatically, often by joining two papers through a shared chemical. They need not mean that one gene acts on the other.

NAP1L5 has its expression controlled by INS [PMID 28628672]; NOG [PMID 27188386].
NAP1L5 is affected by 3-isobutyl-1-methyl-7H-xanthine [PMID 28628672]; 4,4'-sulfonyldiphenol [PMID 28628672]; Lactic Acid [PMID 30851411]; N(alpha)-methyl-L-tryptophan [PMID 31054353]; aflatoxin B1 [PMID 20106945]; all-trans-retinoic acid [PMID 23724009]; benzo[a]pyrene [PMID 27901495]; calcitriol [PMID 21592394]; copper(II) oxide [PMID 22077320]; copper(II) sulfate [PMID 19549813]; cyclosporin A [PMID 20106945, 25562108, 27989131]; dexamethasone [PMID 28628672]; dorsomorphin [PMID 27188386]; folic acid [PMID 21867686]; formaldehyde [PMID 27664576]; indometacin [PMID 28628672]; lead(0) [PMID 28903495]; methylmercury chloride [PMID 28001369]; p-chloromercuribenzoic acid [PMID 26272509, 27188386]; quercetin [PMID 21632981]; quinolin-8-ol [PMID 21632981]; rifampicin [PMID 24552687]; sodium arsenite [PMID 28595984, 29319823]; sunitinib [PMID 31533062]; temozolomide [PMID 31758290].
NAP1L5 is affected by testosterone [PMID 21592394]; trichostatin A [PMID 24935251, 26272509, 27188386]; urethane [PMID 28818685]; valproic acid [PMID 17292431, 23179753, 24383497, 24935251, 25192806, 25979313 and 4 more]; vorinostat [PMID 27188386].